CD44 (HGNC:1681)
Organism: Homo sapiens
Type: Gene Ontology causal activity model
Gene products: CD44

Steps, upstream to downstream:
1. cargo receptor activity, enabled by CD44 [direct assay: PMID 16945930]
   occurs in: membrane raft [PMID 16945930]
   part of: hyaluronan catabolic process [PMID 16945930]
2. activity of CD44 [mutant phenotype: PMID 16945930]
   is causally upstream of or within, positive effect (+) step 3 (endocytosis) [mutant phenotype: PMID 16945930]
3. endocytosis
   input: hyaluronic acid [PMID 16945930]